Reaction: H2O + Attophos <-> Phosphate + 2,2'-Bi[benzothiazole]-6-ol (SABIO-RK)

Homo sapiens: lipid-phosphate phosphatase (EC 3.1.3.76).
  - H2O + Attophos => 2,2'-Bi[benzothiazole]-6-ol + Phosphate; rate law Noncompetitive inhibition; recombinant; pH 7, 30 °C; concentration(unknown compound) 2e-09 M, concentration(Mg2+) 0.001 M, Ki(1-Oleoyl-lysophosphatidate) 3e-05 ± 5e-06 M, concentration(Attophos) 2.5e-05 M
Homo sapiens: lipid-phosphate phosphatase (EC 3.1.3.76), EPHX2 (P34913). Source: Role of soluble epoxide hydrolase phosphatase activity in the metabolism of lysophosphatidic acids (PMID 22387545).
  - H2O + Attophos => 2,2'-Bi[benzothiazole]-6-ol + Phosphate; inhibited by 1-Arachidonoyl-sn-glycerol 3-phosphate; cofactor Mg2+; rate law Noncompetitive inhibition; recombinant; pH 7, 30 °C; concentration(Mg2+) 0.001 M, concentration(unknown compound) 2e-09 M, concentration(Attophos) 2.5e-05 M, Ki(1-Arachidonoyl-sn-glycerol 3-phosphate) 5e-06 ± 2e-06 M